A drug

## Properties
* Formula: C15H21N3O4S
* Exact mass: 339.1253
* Mol weight: 339.41

## Efficacy
* Antibacterial, Cell wall biosynthesis inhibitor

## Targets
* penicillin binding protein

## Pathways of the targets
* Peptidoglycan biosynthesis (ko00550)

## Interactions
* Drug interaction

## Class
* Antibacterial
* DG01710  beta-Lactam antibiotic
* DG01713  Penicillin skeleton group
* DG01458  Carbapenem

Name of this drug: Panipenem (JP18/INN)
KEGG drug D01048

## Classification
* Drug groups > Antibacterial > DG01710  beta-Lactam antibiotic > DG01713  Penicillin skeleton group > DG01458  Carbapenem
* Antimicrobials > Antibacterials > Cell wall biosynthesis inhibitor, beta-lactam > Carbapenem
* Antimicrobials abbreviations > Antibacterials > Cell wall biosynthesis inhibitor, beta-lactam > Carbapenem
* Drugs listed in the Japanese Pharmacopoeia > Chemicals

## Comment
* beta-Lactam, carbapenem
* Product (mixture): D02509<JP>

## Cross-references
* CAS: 87726-17-8
* PubChem: 7848111
* LigandBox: D01048
* NIKKAJI: J431.985K
